Organism: Mumps virus strain SBL-1
EC: 3.2.1.18
Specific function: Attaches the virus to sialic acid-containing cell receptors and thereby initiating infection. Binding of HN protein to the receptor induces a conformational change that allows the F protein to trigger virion/cell membranes fusion (By similarity).Neuraminidase activity ensures the efficient spread of the virus by dissociating the mature virions from the neuraminic acid containing glycoproteins.
Domains: HN (PF00423)

## Gene Ontology
Biological process: virion attachment to host cell; viral entry into host cell
Cellular component: viral envelope; host cell plasma membrane; integral to membrane; virion membrane
Molecular function: exo-alpha-(2->8)-sialidase activity; exo-alpha-(2->6)-sialidase activity; host cell surface receptor binding; exo-alpha-(2->3)-sialidase activity

## References
PMID 2718627, PMID 2165137

Protein: Hemagglutinin-neuraminidase (gene HN, UniProt P19762, HMDBP14395)